Type: synthetic organic

Targets:
- BR serine/threonine kinase 1 [BRSK1] (inhibitor, inhibition; human; PMID 23082860)
- BR serine/threonine kinase 2 [BRSK2] (inhibitor, inhibition; human; PMID 23082860)
- checkpoint kinase 1 [CHEK1] (inhibitor, inhibition; pIC50 8.1; human; PMID 23082860)

Ligand: CCT244747